limk1a (ZFIN:ZDB-GENE-061212-3)
GO-CAM causal activity model. Organism: Danio rerio.

Annotated activities:
- limk1a acts causally upstream of or within response to yeast [PMID 23947337]